A lipid-related gene of Mus musculus (LIPID MAPS Proteome Database).

EC Number: 1.1.1.263
Biophysicochemical Properties: Kinetic parameters: KM=1.02 mM for 1,5-anhydro-D-fructose {ECO:0000269 PubMed:18323634}; Vmax=0.57 umol/min/mg enzyme {ECO:0000269 PubMed:18323634};
Catalytic Activity: 1,5-anhydro-D-glucitol + NADP(+) = 1,5- anhydro-D-fructose + NADPH. {ECO:0000269 PubMed:18323634}.
Function: Catalyzes the NADPH-dependent reduction of 1,5-anhydro- D-fructose (AF) to 1,5-anhydro-D-glucitol. Can also catalyze the reduction of various aldehydes and quinones.
Similarity: Belongs to the aldo/keto reductase family. {ECO:0000305}.
Subcellular Location: Cytoplasm.
GO component: cytoplasm (IEA); extracellular vesicular exosome (IEA); F1,5-anhydro-D-fructose reductase activity (IEA)
Domains: Aldo/keto reductase; Aldo/keto reductase, conserved site; Aldo/keto reductase subgroup; NADP-dependent oxidoreductase domain

Name of this entry: Akr1e1, aldo-keto reductase family 1, member E1 (Mus musculus).